CA13 (Homo sapiens): relations recorded in Recon X
Pathway Commons derived these pairs by rule from the database's reactions. Any PMIDs belong to those reactions, and may not test the pair.

CA13 catalyses a step that follows the step catalysed by ABTB2 [PMID 1657986, 7574487, 11101628, 11172051, 11676494, 12054464 and 1 more]; ALDH1L1 [PMID 7574487, 11101628, 11172051, 11676494, 14600151]; AQP8 [PMID 7574487, 11101628, 11172051, 11676494, 14600151, 15749715]; CAT [PMID 1657986, 7574487, 11101628, 11172051, 11676494, 12054464 and 1 more]; ITPA [PMID 7574487, 10727395, 11101628, 11172051, 11676494, 14600151]; RRM1 [PMID 7574487, 11101628, 11172051, 11676494, 14600151, 14722772]; RRM2 [PMID 7574487, 11101628, 11172051, 11676494, 14600151, 14722772]; RRM2B [PMID 7574487, 11101628, 11172051, 11676494, 14600151, 14722772]; SLC11A2 [PMID 7574487, 11076394, 11076396, 11101628, 11172051, 11676494 and 2 more]; SLC13A3 [PMID 7574487, 11076394, 11076396, 11101628, 11172051, 11676494 and 2 more]; SLC4A1 [PMID 7574487, 11101628, 11172051, 11302728, 11676494, 12027221 and 2 more]; SLC4A10 [PMID 120192, 234739, 1554744, 2169869, 3080418, 4994926 and 21 more]; SLC4A2 [PMID 7574487, 11101628, 11172051, 11302728, 11676494, 12027221 and 2 more]; SLC4A7 [PMID 7574487, 10993873, 11101628, 11172051, 11676494, 11875267 and 2 more]; SLC4A8 [PMID 120192, 234739, 1554744, 2169869, 3080418, 4994926 and 22 more]; SLC4A9 [PMID 7574487, 11101628, 11172051, 11302728, 11676494, 12027221 and 2 more]; SLC5A1 [PMID 2490366, 7574487, 8063771, 11024018, 11034615, 11101628 and 4 more]; SLC7A9 [PMID 7574487, 11076394, 11076396, 11101628, 11172051, 11676494 and 2 more]; SLCO1A2 [PMID 7574487, 8787677, 9007731, 9334206, 11101628, 11172051 and 3 more]; SLCO1B1 [PMID 7574487, 9007731, 9334206, 10358072, 11101628, 11172051 and 3 more]; SLCO1C1 [PMID 7574487, 9007731, 9334206, 11101628, 11172051, 11676494 and 2 more]; SLCO2A1 [PMID 7574487, 8787677, 9334206, 11101628, 11172051, 11676494 and 2 more]; SLCO2B1 [PMID 7574487, 9007731, 9334206, 11101628, 11172051, 11676494 and 2 more]; SLCO3A1 [PMID 7574487, 8787677, 9007731, 9334206, 11101628, 11172051 and 3 more]; SLCO4A1 [PMID 7574487, 8787677, 9007731, 9334206, 11101628, 11172051 and 3 more].
CA13 catalyses a step that precedes the step catalysed by ACACA [PMID 7574487, 11101628, 11172051, 11676494, 14600151]; ACACB [PMID 7574487, 11101628, 11172051, 11676494, 14600151]; AQP8 [PMID 120192, 234739, 1373524, 1510932, 1554744, 2169869 and 79 more]; ATP6V0A1 [PMID 120192, 234739, 1554744, 2169869, 3080418, 4994926 and 21 more]; ATP6V0A2 [PMID 120192, 234739, 1554744, 2169869, 3080418, 4994926 and 21 more]; ATP6V0A4 [PMID 120192, 234739, 1554744, 2169869, 3080418, 4994926 and 21 more]; ATP6V0B [PMID 120192, 234739, 1554744, 2169869, 3080418, 4994926 and 21 more]; ATP6V0C [PMID 120192, 234739, 1554744, 2169869, 3080418, 4994926 and 21 more]; ATP6V0D1 [PMID 120192, 234739, 1554744, 2169869, 3080418, 4994926 and 21 more]; ATP6V0D2 [PMID 120192, 234739, 1554744, 2169869, 3080418, 4994926 and 21 more]; ATP6V0E1 [PMID 120192, 234739, 1554744, 2169869, 3080418, 4994926 and 21 more]; ATP6V1A [PMID 120192, 234739, 1554744, 2169869, 3080418, 4994926 and 21 more]; ATP6V1B1 [PMID 120192, 234739, 1554744, 2169869, 3080418, 4994926 and 21 more]; ATP6V1B2 [PMID 120192, 234739, 1554744, 2169869, 3080418, 4994926 and 21 more]; ATP6V1C1 [PMID 120192, 234739, 1554744, 2169869, 3080418, 4994926 and 21 more]; ATP6V1C2 [PMID 120192, 234739, 1554744, 2169869, 3080418, 4994926 and 21 more]; ATP6V1D [PMID 120192, 234739, 1554744, 2169869, 3080418, 4994926 and 21 more]; ATP6V1E1 [PMID 120192, 234739, 1554744, 2169869, 3080418, 4994926 and 21 more]; ATP6V1E2 [PMID 120192, 234739, 1554744, 2169869, 3080418, 4994926 and 21 more]; ATP6V1F [PMID 120192, 234739, 1554744, 2169869, 3080418, 4994926 and 21 more]; ATP6V1G1 [PMID 120192, 234739, 1554744, 2169869, 3080418, 4994926 and 21 more]; ATP6V1G2 [PMID 120192, 234739, 1554744, 2169869, 3080418, 4994926 and 21 more]; ATP6V1G3 [PMID 120192, 234739, 1554744, 2169869, 3080418, 4994926 and 21 more]; ATP6V1H [PMID 120192, 234739, 1554744, 2169869, 3080418, 4994926 and 21 more]; CAD [PMID 7574487, 11101628, 11172051, 11676494, 14600151].
CA13 catalyses a step that precedes the step catalysed by GNE [PMID 4310599, 7574487, 11101628, 11172051, 11278832, 11676494 and 1 more]; ITPA [PMID 7574487, 10727395, 11101628, 11172051, 11676494, 14600151]; SLC11A2 [PMID 7574487, 11076394, 11076396, 11101628, 11172051, 11676494 and 2 more]; SLC13A3 [PMID 7574487, 11076394, 11076396, 11101628, 11172051, 11676494 and 2 more]; SLC26A1 [PMID 7574487, 11101628, 11172051, 11676494, 12759755, 14600151]; SLC26A11 [PMID 7574487, 11101628, 11172051, 11676494, 12759755, 14600151]; SLC26A2 [PMID 7574487, 11101628, 11172051, 11676494, 12759755, 14600151]; SLC26A3 [PMID 7574487, 11101628, 11172051, 11676494, 12759755, 14600151]; SLC26A7 [PMID 7574487, 11101628, 11172051, 11676494, 12759755, 14600151]; SLC26A9 [PMID 7574487, 11101628, 11172051, 11676494, 12759755, 14600151]; SLC4A1 [PMID 7574487, 11101628, 11172051, 11302728, 11676494, 12027221 and 2 more]; SLC4A10 [PMID 7574487, 11101628, 11172051, 11676494, 14600151, 14722772]; SLC4A2 [PMID 7574487, 11101628, 11172051, 11302728, 11676494, 12027221 and 2 more]; SLC4A7 [PMID 7574487, 10993873, 11101628, 11172051, 11676494, 11875267 and 2 more]; SLC4A8 [PMID 7574487, 11101628, 11172051, 11676494, 14600151, 14722772]; SLC4A9 [PMID 7574487, 11101628, 11172051, 11302728, 11676494, 12027221 and 2 more]; SLC5A1 [PMID 2490366, 7574487, 8063771, 11024018, 11034615, 11101628 and 4 more]; SLC7A9 [PMID 7574487, 11076394, 11076396, 11101628, 11172051, 11676494 and 2 more]; SLCO1A2 [PMID 7574487, 8787677, 9007731, 9334206, 11101628, 11172051 and 3 more]; SLCO1B1 [PMID 7574487, 9007731, 9334206, 10358072, 11101628, 11172051 and 3 more]; SLCO1C1 [PMID 7574487, 9007731, 9334206, 11101628, 11172051, 11676494 and 2 more]; SLCO2A1 [PMID 7574487, 8787677, 9334206, 11101628, 11172051, 11676494 and 2 more]; SLCO2B1 [PMID 7574487, 9007731, 9334206, 11101628, 11172051, 11676494 and 2 more]; SLCO3A1 [PMID 7574487, 8787677, 9007731, 9334206, 11101628, 11172051 and 3 more]; SLCO4A1 [PMID 7574487, 8787677, 9007731, 9334206, 11101628, 11172051 and 3 more].
CA13 catalyses a step that precedes the step catalysed by TCIRG1 [PMID 120192, 234739, 1554744, 2169869, 3080418, 4994926 and 21 more].
CA13 controls consumption of carbon dioxide [PMID 7574487, 11101628, 11172051, 11676494, 14600151]; hydrogencarbonate [PMID 120192, 234739, 1554744, 2169869, 3080418, 4994926 and 18 more]; water [PMID 7574487, 11101628, 11172051, 11676494, 14600151].
CA13 controls production of carbon dioxide [PMID 120192, 234739, 1554744, 2169869, 3080418, 4994926 and 18 more]; hydrogencarbonate [PMID 7574487, 11101628, 11172051, 11676494, 14600151]; water [PMID 120192, 234739, 1554744, 2169869, 3080418, 4994926 and 18 more].
CA13 controls transport of the chemical decanoate [PMID 16858612].